PRR5L: innate immunity interactions
Curated in InnateDB. Organism: Homo sapiens.

Complex of 3 interactors (phosphorylation reaction). in-gel kinase assay, kidney cell line, PMID 18030348
MLST8 interacts with PRR5L (physical association). anti tag coimmunoprecipitation, kidney cell line, PMID 17461779
MTOR interacts with PRR5L (physical association). anti tag coimmunoprecipitation, kidney cell line, PMID 17461779; anti bait coimmunoprecipitation, epithelial cell, cervical cancer cell line, PMID 18030348; anti tag coimmunoprecipitation, epithelial cell, cervical cancer cell line, PMID 18030348; pull down, epithelial cell, cervical cancer cell line, PMID 18030348; affinity chromatography technology, PMID 18030348
PRR5L interacts with MAPKAP1 (physical association). anti tag coimmunoprecipitation, kidney cell line, PMID 17461779; pull down, epithelial cell, cervical cancer cell line, PMID 18030348; affinity chromatography technology, PMID 18030348
PRR5L interacts with RICTOR (physical association). anti tag coimmunoprecipitation, kidney cell line, PMID 17461779; anti bait coimmunoprecipitation, epithelial cell, cervical cancer cell line, PMID 18030348; coimmunoprecipitation, epithelial cell, cervical cancer cell line, PMID 18030348; pull down, epithelial cell, cervical cancer cell line, PMID 18030348; two hybrid, PMID 18505677; affinity chromatography technology, PMID 17461779; affinity chromatography technology, PMID 18030348; affinity chromatography technology, PMID 21964062